MNXR159804: Transport of 15-Tetracosenoate, Diffusion

Reaction: (15Z)-tetracosenoate (MNXM1108399) [side 1] + H(+) (MNXM1) [side 1] + ADP (MNXM40333) [side 1] + phosphate (MNXM9) [side 1] = (15Z)-tetracosenoate (MNXM1108399) [side 2] + ATP (MNXM3) [side 1] + H2O (WATER) [side 1]
Mass and charge balanced. Transport between compartments.

The same reaction in each source database:
- BiGG NRVNCABCt (Transport of 15-Tetracosenoate, Diffusion): ADP C10H12N5O10P2 [cytosol] + H+ [cytosol] + Phosphate [cytosol] + Nervonic acid [cytosol] = ATP C10H12N5O13P3 [cytosol] + H2O H2O [cytosol] + Nervonic acid [extracellular]
- VMH NRVNCABCt: Water [cytosol] + ATP [cytosol] + nervonate [extracellular] => h [cytosol] + ADP [cytosol] + hydrogenphosphate [cytosol] + nervonate [cytosol]
